Methionyl-tRNA formyltransferase, mitochondrial (gene MTFMT, UniProt O77480, BMDBP00599)

Organism: Bos taurus
Type: enzyme
EC: 2.1.2.9
General function: Translation, ribosomal structure and biogenesis
Specific function: Formylates methionyl-tRNA in mitochondria. A single tRNA(Met) gene gives rise to both an initiator and an elongator species via an unknown mechanism.

Reactions
N10-Formyl-THF + L-Methionyl-tRNA(Met) => Tetrahydrofolic acid + N-formylmethionyl-tRNA(fMet)

Pathways
Folate Metabolism (SMP0087196); Methionine Metabolism (SMP0087249)

Associated metabolites
N10-Formyl-THF; Tetrahydrofolic acid